CCDC197 (chromosome 14 open reading frame 48)
Signalling relations curated in SPIKE. Organism: Homo sapiens.

Interacts with: SKA1 (Y2H) [PMID 17145710]